12 reactions in ModelSEED biochemistry, ordered through shared intermediates.

1. hydrogen-carbonate:L-glutamine amido-ligase (ADP-forming, carbamate-phosphorylating) (rxn00414): H2O + 2 ATP + L-Glutamine + H2CO3 <=> 2 ADP + Phosphate + L-Glutamate + 2 H+ + Carbamoylphosphate. EC 6.3.5.5; dG'0 -4.0 +/- 2.0 kcal/mol (dGPredictor)
2. carbamoyl-phosphate:L-aspartate carbamoyltransferase (rxn01018): L-Aspartate + Carbamoylphosphate <=> Phosphate + H+ + N-Carbamoyl-L-aspartate. EC 2.1.3.2; dG'0 -5.2 +/- 0.0 kcal/mol (openTECR)
3. (S)-dihydroorotate amidohydrolase (rxn01465): H2O + S-Dihydroorotate <=> H+ + N-Carbamoyl-L-aspartate. EC 3.5.2.3; dG'0 -1.1 +/- 0.5 kcal/mol (openTECR)
4. orotidine-5'-phosphate carboxy-lyase (UMP-forming) (rxn00710): H+ + Orotidylic acid => CO2 + UMP. EC 4.1.1.23
5. Orotidine-5'-phosphate:diphosphate phospho-alpha-D-ribosyl-transferase (rxn01362): PPi + Orotidylic acid <=> PRPP + Orotate. EC 2.4.2.10; dG'0 -1.3 +/- 0.6 kcal/mol (openTECR)
6. (S)-dihydroorotate:quinone oxidoreductase (rxn36696): S-Dihydroorotate + Vitamin K1 <=> Orotate + Phytonadiol. EC 1.3.5.2
7. (S)-dihydroorotate:quinone oxidoreductase (rxn36697): S-Dihydroorotate + 2-Demethylmenaquinone 8 <=> Orotate + 2-Demethylmenaquinol 8. EC 1.3.5.2
8. (S)-dihydroorotate:quinone oxidoreductase (rxn08335): S-Dihydroorotate + Ubiquinone-8 => Orotate + Ubiquinol-8. EC 1.3.3.1, 1.3.5.2
9. (S)-dihydroorotate:quinone oxidoreductase (rxn19489): S-Dihydroorotate + ETR-Quinones <=> Orotate + ETR-Quinols. EC 1.3.5.2
10. (S)-dihydroorotate:quinone oxidoreductase (rxn36698): S-Dihydroorotate + Ubiquinone-9 => Orotate + ubiquinol(9). EC 1.3.5.2
11. (S)-dihydroorotate:quinone oxidoreductase (rxn36699): S-Dihydroorotate + Ubidecarenone => Orotate + ubiquinol(10). EC 1.3.5.2
12. unnamed reaction (rxn46468): Phosphate + H+ => L-Aspartate + Carbamoylphosphate. EC 2.1.3.2

Name of this MetaCyc pathway: UMP biosynthesis I
Classes: UMP Biosynthesis; Pyrimidine Ribonucleotide De Novo Biosynthesis; Pyrimidine Deoxyribonucleotide De Novo Biosynthesis; Pyrimidine Nucleotide De Novo Biosynthesis; 2'-Deoxyribonucleotide Biosynthesis; Pyrimidine Nucleotide Biosynthesis; Nucleoside and Nucleotide Biosynthesis
Contained in: superpathway of pyrimidine ribonucleotides de novo biosynthesis; superpathway of pyrimidine deoxyribonucleotides de novo biosynthesis; superpathway of histidine, purine, and pyrimidine biosynthesis